Pathway figure: Chemoresistance Mechanisms and Natural Product Reversal Strategies in Gastric Cancer
Paper: Natural Products Targeting Key Molecular Hallmarks in Gastric Cancer: Focus on Apoptosis, Inflammation, and Chemoresistance. Daniel Simancas-Racines, et al. Int J Mol Sci. 2026 Feb;27(3). PMC12897697, F3
Possible Homo sapiens genes, matched automatically to the figure's text: ABCB1, PGP, ABCC1, ABCG2, CD44, SOX2, NANOG, TP53, CDH1, XRCC1, RAD51, MLH1, MSH2

Caption: Chemoresistance Mechanisms and Natural Product Reversal Strategies in Gastric Cancer. This figure illustrates the major molecular pathways driving chemoresistance in gastric cancer—including drug efflux via ABC transporters (P-gp/ABCB1, MRP1/ABCC1, ABCG2), cancer stem cell-associated persistence (CD44, CD133, ALDH1), EMT activation (Snail, Twist, Zeb1), enhanced DNA repair (RAD51, MLH1/MSH2), and pro-survival signaling through PI3K/AKT, NF-κB, TGF-β/Smad, and Wnt/β-catenin. Natural products counteract these mechanisms by inhibiting drug efflux (curcumin, resveratrol, berberine, quercetin), suppressing CSC and EMT programs (ginsenosides, EGCG), attenuating pro-survival pathways, and disrupting DNA repair networks. Synergistic combinations with cisplatin, 5-FU, doxorubicin, or oxaliplatin restore chemosensitivity and enhance therapeutic response. Solid arrows indicate activation, dotted arrows reduction or crosstalk, and T-bars denote inhibition [140,141,142,143,144,145]. Arrows within text boxes indicate reported increases or decreases in molecular activity or expression (↑/↓). Created in BioRender. Reytor, C. (2026) https://BioRender.com/5a62wlg
